His_leader - Shewanellaceae
Shewanellaceae, RegPrecise 3

Biological process: Histidine biosynthesis
Regulator family: RF00514
Regulator type: RNA regulatory element
Genomes: Shewanella sp MR-4 (8 genes); Shewanella sp MR-7 (8 genes); Shewanella sp ANA-3 (8 genes); Shewanella oneidensis MR-1 (8 genes); Shewanella piezotolerans WP3 (8 genes); Shewanella denitrificans OS217 (8 genes); Shewanella frigidimarina NCIMB 400 (8 genes); Shewanella putrefaciens CN-32 (8 genes); Shewanella loihica PV-4 (8 genes); Shewanella baltica OS155 (8 genes); Shewanella amazonensis SB2B (8 genes); Shewanella sp W3-18-1 (8 genes); Shewanella woodyi ATCC 51908 (6 genes); Shewanella pealeana ATCC 700345 (8 genes); Shewanella sediminis HAW-EB3 (8 genes); Shewanella halifaxensis HAW-EB4 (8 genes)

Regulated gene orthologs, most conserved first:
- hisG (ATP phosphoribosyltransferase (EC 2.4.2.17)): 16 of 16 genomes (Shewmr4_1800, Shewmr7_2177, Shewana3_1854, SO_2074, swp_3001, Sden_1618, Sfri_1720, Sputcn32_2178, Shew_2197, Sbal_2425, Sama_1941, Sputw3181_1831, Swoo_2092, Spea_2456, Ssed_2541, Shal_1824)
- hisD (Histidinol dehydrogenase (EC 1.1.1.23)): 16 of 16 genomes (Shewmr4_1799, Shewmr7_2178, Shewana3_1853, SO_2073, swp_3003, Sden_1617, Sfri_1719, Sputcn32_2179, Shew_2198, Sbal_2426, Sama_1942, Sputw3181_1830, Swoo_2091, Spea_2457, Ssed_2542, Shal_1823)
- hisC (Histidinol-phosphate aminotransferase (EC 2.6.1.9)): 16 of 16 genomes (Shewmr4_1798, Shewmr7_2179, Shewana3_1852, SO_2072, swp_3004, Sden_1616, Sfri_1718, Sputcn32_2180, Shew_2199, Sbal_2427, Sama_1943, Sputw3181_1829, Swoo_2090, Spea_2458, Ssed_2543, Shal_1822)
- hisB (Histidinol-phosphatase (EC 3.1.3.15) / Imidazoleglycerol-phosphate dehydratase (EC 4.2.1.19)): 16 of 16 genomes (Shewmr4_1797, Shewmr7_2180, Shewana3_1851, SO_2071, swp_3005, Sden_1615, Sfri_1717, Sputcn32_2181, Shew_2200, Sbal_2428, Sama_1944, Sputw3181_1828, Swoo_2089, Spea_2459, Ssed_2544, Shal_1821)
- hisH (Imidazole glycerol phosphate synthase amidotransferase subunit (EC 2.4.2.-)): 16 of 16 genomes (Shewmr4_1796, Shewmr7_2181, Shewana3_1850, SO_2070, swp_3006, Sden_1614, Sfri_1716, Sputcn32_2182, Shew_2201, Sbal_2429, Sama_1945, Sputw3181_1827, Swoo_2088, Spea_2460, Ssed_2545, Shal_1820)
- hisA (Phosphoribosylformimino-5-aminoimidazole carboxamide ribotide isomerase (EC 5.3.1.16)): 16 of 16 genomes (Shewmr4_1795, Shewmr7_2182, Shewana3_1849, SO_2069, swp_3007, Sden_1613, Sfri_1715, Sputcn32_2183, Shew_2202, Sbal_2430, Sama_1946, Sputw3181_1826, Swoo_2087, Spea_2461, Ssed_2546, Shal_1819)
- hisF (Imidazole glycerol phosphate synthase cyclase subunit (EC 4.1.3.-)): 15 of 16 genomes (Shewmr4_1794, Shewmr7_2183, Shewana3_1848, SO_2068, swp_3008, Sden_1612, Sfri_1714, Sputcn32_2184, Shew_2203, Sbal_2431, Sama_1947, Sputw3181_1825, Spea_2462, Ssed_2547, Shal_1818)
- hisI (Phosphoribosyl-AMP cyclohydrolase (EC 3.5.4.19) / Phosphoribosyl-ATP pyrophosphatase (EC 3.6.1.31)): 15 of 16 genomes (Shewmr4_1793, Shewmr7_2184, Shewana3_1847, SO_2067, swp_3009, Sden_1611, Sfri_1713, Sputcn32_2185, Shew_2204, Sbal_2432, Sama_1948, Sputw3181_1824, Spea_2463, Ssed_2548, Shal_1817)
